# encephalopathy

Organism: Rattus norvegicus
Source: PhosphoSitePlus disease-associated sites

Proteins with increased modification (1):
- Dnm1l (dynamin 1-like): S635-p increased; PMID 21119009
